Curated chemical-gene interactions, Comparative Toxicogenomics Database
Organism: Mus musculus

The compound results in decreased expression of mRNA:
- Cyp11a1, Hsd17b3, Star (PMID 30409133)
- Acsm1, Ephx1 (PMID 17311802)
- mt-Co1, mt-Co3 (PMID 18214912)
- Ppara (PMID 25689681)

The compound results in decreased expression of protein:
- Gzmb, Ifng, Il2, Il4 (PMID 32120800)
- Cat, Sod1, Sod2 (PMID 30409133)
- Th (PMID 39798862)

The compound results in increased expression of protein:
- Bax, Bcl2, Cybb, Duox1, Tlr4 (PMID 32120800)
- Ctsd (PMID 8812242)
- Trp53 (PMID 12505448)

The compound results in increased activity of protein:
- Casp3, Casp8, Casp9 (PMID 12505448)
- Nfe2l2 (PMID 30114225)
- Nr1i3 (PMID 30203046)

The compound results in decreased activity of protein:
- Ache (PMID 21723318)
- Cat (PMID 32120800)
- Rhoa (PMID 37270087)
- Stat5b (PMID 30114225)

The compound results in increased expression of mRNA:
- Ces1g, Nqo1 (PMID 17311802)
- Brd7 (PMID 18214912)

The compound results in increased cleavage of protein:
- Casp3 (PMID 39798862)
- Parp1 (PMID 29027213)

Interactions in context:
- pralidoxime inhibits the reaction [the compound results in decreased activity of ACHE protein] (PMID 21723318)
- Plant Extracts inhibits the reaction [the compound results in increased expression of BAX protein] (PMID 32120800)
- Polyphenols inhibits the reaction [the compound results in increased expression of BAX protein] (PMID 32120800)
- the compound results in increased activity of and results in increased cleavage of CASP3 protein (PMID 29027213)
- Metoclopramide inhibits the reaction [the compound results in increased activity of and results in increased cleavage of CASP3 protein] (PMID 29027213)
- lavender oil inhibits the reaction [the compound results in decreased expression of CAT protein] (PMID 30409133)
- [the compound co-treated with 1,4-bis(4-hydroxyiminomethylpyridinium)butane dibromide] results in increased activity of CAT protein (PMID 21723318)
- [the compound co-treated with pralidoxime] results in increased activity of CAT protein (PMID 21723318)
- Plant Extracts inhibits the reaction [the compound results in decreased activity of CAT protein] (PMID 32120800)
- Polyphenols inhibits the reaction [the compound results in decreased activity of CAT protein] (PMID 32120800)
- Plant Extracts inhibits the reaction [the compound results in increased expression of CYBB protein] (PMID 32120800)
- Polyphenols inhibits the reaction [the compound results in increased expression of CYBB protein] (PMID 32120800)
- lavender oil inhibits the reaction [the compound results in decreased expression of CYP11A1 mRNA] (PMID 30409133)
- Plant Extracts inhibits the reaction [the compound results in increased expression of DUOX1 protein] (PMID 32120800)
- Polyphenols inhibits the reaction [the compound results in increased expression of DUOX1 protein] (PMID 32120800)
- [Hexachlorocyclohexane co-treated with the compound] results in decreased activity of GSR protein (PMID 16718366)
- Plant Extracts inhibits the reaction [the compound results in decreased expression of GZMB protein] (PMID 32120800)
- Polyphenols inhibits the reaction [the compound results in decreased expression of GZMB protein] (PMID 32120800)
- lavender oil inhibits the reaction [the compound results in decreased expression of HSD17B3 mRNA] (PMID 30409133)
- the compound inhibits the reaction [Lipopolysaccharides results in increased expression of IFNB1 mRNA] (PMID 18177342)
- Plant Extracts inhibits the reaction [the compound results in decreased expression of IFNG protein] (PMID 32120800)
- Polyphenols inhibits the reaction [the compound results in decreased expression of IFNG protein] (PMID 32120800)
- Plant Extracts inhibits the reaction [the compound results in decreased expression of IL2 protein] (PMID 32120800)
- Polyphenols inhibits the reaction [the compound results in decreased expression of IL2 protein] (PMID 32120800)
- Plant Extracts inhibits the reaction [the compound results in decreased expression of IL4 protein] (PMID 32120800)
- Polyphenols inhibits the reaction [the compound results in decreased expression of IL4 protein] (PMID 32120800)
- Metoclopramide inhibits the reaction [the compound results in increased cleavage of PARP1 protein] (PMID 29027213)
- lavender oil inhibits the reaction [the compound results in decreased expression of SOD1 protein] (PMID 30409133)
- lavender oil inhibits the reaction [the compound results in decreased expression of SOD2 protein] (PMID 30409133)
- lavender oil inhibits the reaction [the compound results in decreased expression of STAR mRNA] (PMID 30409133)
- Plant Extracts inhibits the reaction [the compound results in increased expression of TLR4 protein] (PMID 32120800)
- Polyphenols inhibits the reaction [the compound results in increased expression of TLR4 protein] (PMID 32120800)
- Plant Extracts inhibits the reaction [the compound results in increased expression of TRP53 protein] (PMID 32120800)
- Polyphenols inhibits the reaction [the compound results in increased expression of TRP53 protein] (PMID 32120800)

Effects on cell and tissue processes:
- Cromolyn Sodium inhibits the reaction [the compound results in increased apoptotic cell clearance], in Peritoneum, Macrophages (PMID 8812242)
- the compound results in increased apoptotic cell clearance, in Peritoneum, Macrophages (PMID 8812242)
- the compound results in increased apoptotic process, in Fibroblasts, Cell Line (PMID 12505448)
- the compound results in increased apoptotic process, in Skin, Fibroblasts, Cell Line (PMID 29027213)
- Metoclopramide inhibits the reaction [the compound results in increased apoptotic process], in Skin, Fibroblasts, Cell Line (PMID 29027213)
- lavender oil inhibits the reaction [the compound results in decreased cell redox homeostasis], in Epididymis (PMID 30409133)
- lavender oil inhibits the reaction [the compound results in decreased cell redox homeostasis], in Testis (PMID 30409133)
- lavender oil inhibits the reaction [[the compound results in decreased cell redox homeostasis] which results in decreased abundance of Sulfhydryl Compounds], in Epididymis (PMID 30409133)
- lavender oil inhibits the reaction [[the compound results in decreased cell redox homeostasis] which results in decreased abundance of Sulfhydryl Compounds], in Testis (PMID 30409133)
- the compound results in decreased cell redox homeostasis, in Epididymis (PMID 30409133)
- the compound results in decreased cell redox homeostasis, in Testis (PMID 30409133)
- [the compound results in decreased cell redox homeostasis] which results in decreased abundance of Sulfhydryl Compounds, in Epididymis (PMID 30409133)
- [the compound results in decreased cell redox homeostasis] which results in decreased abundance of Sulfhydryl Compounds, in Testis (PMID 30409133)
- Ellagic Acid inhibits the reaction [the compound results in decreased cellular metabolic process], in Spleen, Cells, Cultured (PMID 32120800)
- the compound results in decreased cellular metabolic process, in Spleen, Cells, Cultured (PMID 32120800)
- Plant Extracts inhibits the reaction [the compound results in decreased cellular metabolic process], in Spleen, Cells, Cultured (PMID 32120800)
- Polyphenols inhibits the reaction [the compound results in decreased cellular metabolic process], in Spleen, Cells, Cultured (PMID 32120800)
- the compound results in increased cellular response to DNA damage stimulus, in Skin, Fibroblasts, Cell Line (PMID 29027213)
- Metoclopramide inhibits the reaction [the compound results in increased cellular response to DNA damage stimulus], in Skin, Fibroblasts, Cell Line (PMID 29027213)
- the compound affects glutathione metabolic process, in T-Lymphocytes (PMID 32120800)
- [the compound affects glutathione metabolic process] which results in decreased abundance of Glutathione, in T-Lymphocytes (PMID 32120800)
- Plant Extracts inhibits the reaction [[the compound affects glutathione metabolic process] which results in decreased abundance of Glutathione], in T-Lymphocytes (PMID 32120800)
- Polyphenols inhibits the reaction [[the compound affects glutathione metabolic process] which results in decreased abundance of Glutathione], in T-Lymphocytes (PMID 32120800)
- the compound results in decreased glutathione peroxidase activity, in T-Lymphocytes (PMID 32120800)
- Plant Extracts inhibits the reaction [the compound results in decreased glutathione peroxidase activity], in T-Lymphocytes (PMID 32120800)
- Polyphenols inhibits the reaction [the compound results in decreased glutathione peroxidase activity], in T-Lymphocytes (PMID 32120800)
- the compound affects lipid catabolic process, in T-Lymphocytes (PMID 32120800)
- [the compound affects lipid catabolic process] which results in increased abundance of Malondialdehyde, in T-Lymphocytes (PMID 32120800)
- Plant Extracts inhibits the reaction [[the compound affects lipid catabolic process] which results in increased abundance of Malondialdehyde], in T-Lymphocytes (PMID 32120800)
- Polyphenols inhibits the reaction [[the compound affects lipid catabolic process] which results in increased abundance of Malondialdehyde], in T-Lymphocytes (PMID 32120800)
- lavender oil inhibits the reaction [the compound results in increased lipid oxidation], in Epididymis (PMID 30409133)
- lavender oil inhibits the reaction [the compound results in increased lipid oxidation], in Testis (PMID 30409133)
- lavender oil inhibits the reaction [[the compound results in increased lipid oxidation] which results in increased abundance of Malondialdehyde], in Epididymis (PMID 30409133)
- lavender oil inhibits the reaction [[the compound results in increased lipid oxidation] which results in increased abundance of Malondialdehyde], in Testis (PMID 30409133)
- the compound results in increased lipid oxidation, in Testis (PMID 30409133)
- the compound results in increased lipid oxidation, in Epididymis (PMID 30409133)
- [the compound results in increased lipid oxidation] which results in increased abundance of Malondialdehyde, in Testis (PMID 30409133)
- [the compound results in increased lipid oxidation] which results in increased abundance of Malondialdehyde, in Epididymis (PMID 30409133)
- the compound results in increased locomotory behavior, in Brain (PMID 39798862)
- the compound results in decreased lymphocyte homeostasis, in Blood (PMID 39798862)
- [1-(4-hydroxyiminomethylpyridinium)-3-(carbamoylpyridinium) propane dibromide co-treated with Atropine] inhibits the reaction [the compound results in increased membrane lipid catabolic process], in Prefrontal Cortex (PMID 18035420)
- the compound results in increased membrane lipid catabolic process, in Prefrontal Cortex (PMID 18035420)
- lavender oil inhibits the reaction [the compound results in increased negative regulation of flagellated sperm motility], in Epididymis (PMID 30409133)
- the compound results in increased negative regulation of flagellated sperm motility, in Epididymis (PMID 30409133)
- the compound results in increased negative regulation of gamma-aminobutyric acid secretion, in Blood, Plasma (PMID 39798862)
- lavender oil inhibits the reaction [the compound results in increased negative regulation of glutathione peroxidase activity], in Epididymis (PMID 30409133)
- lavender oil inhibits the reaction [the compound results in increased negative regulation of glutathione peroxidase activity], in Testis (PMID 30409133)
- the compound results in increased negative regulation of glutathione peroxidase activity, in Epididymis (PMID 30409133)
- the compound results in increased negative regulation of glutathione peroxidase activity, in Testis (PMID 30409133)
- the compound results in increased negative regulation of mitochondrial membrane potential, in Brain, Brain Stem (PMID 39798862)
- lavender oil inhibits the reaction [the compound results in increased negative regulation of organ growth], in Testis (PMID 30409133)
- lavender oil inhibits the reaction [the compound results in increased negative regulation of organ growth], in Epididymis (PMID 30409133)
- the compound results in increased negative regulation of organ growth, in Testis (PMID 30409133)
- the compound results in increased negative regulation of organ growth, in Epididymis (PMID 30409133)
- the compound results in increased negative regulation of serotonin secretion, in Blood, Plasma (PMID 39798862)
- lavender oil inhibits the reaction [the compound results in increased negative regulation of superoxide dismutase activity], in Epididymis (PMID 30409133)
- lavender oil inhibits the reaction [the compound results in increased negative regulation of superoxide dismutase activity], in Testis (PMID 30409133)
- the compound results in increased negative regulation of superoxide dismutase activity, in Testis (PMID 30409133)
- the compound results in increased negative regulation of superoxide dismutase activity, in Epididymis (PMID 30409133)
- lavender oil inhibits the reaction [the compound results in increased negative regulation of testosterone secretion], in Serum (PMID 30409133)
- the compound results in increased negative regulation of testosterone secretion, in Serum (PMID 30409133)
- the compound results in increased positive regulation of apoptotic process, in Brain, Brain Stem (PMID 39798862)
- lavender oil inhibits the reaction [the compound results in increased positive regulation of cell death], in Epididymis, Spermatozoa (PMID 30409133)
- the compound results in increased positive regulation of cell death, in Epididymis, Spermatozoa (PMID 30409133)
- the compound results in increased positive regulation of corticosteroid hormone secretion, in Blood, Plasma (PMID 39798862)
- the compound results in increased positive regulation of dopamine secretion, in Blood, Plasma (PMID 39798862)
- lavender oil inhibits the reaction [the compound results in increased positive regulation of hydrogen peroxide biosynthetic process], in Epididymis (PMID 30409133)
- lavender oil inhibits the reaction [the compound results in increased positive regulation of hydrogen peroxide biosynthetic process], in Testis (PMID 30409133)
- the compound results in increased positive regulation of hydrogen peroxide biosynthetic process, in Epididymis (PMID 30409133)
- the compound results in increased positive regulation of hydrogen peroxide biosynthetic process, in Testis (PMID 30409133)
- the compound results in increased positive regulation of neuron maturation, in Brain, Hippocampus, Dentate Gyrus, CA1 Region, Hippocampal, CA3 Region, Hippocampal (PMID 39798862)
- the compound affects reactive oxygen species metabolic process, in T-Lymphocytes (PMID 32120800)
- [the compound affects reactive oxygen species metabolic process] which results in increased abundance of Hydroxyl Radical, in T-Lymphocytes (PMID 32120800)
- Plant Extracts inhibits the reaction [[the compound affects reactive oxygen species metabolic process] which results in increased abundance of Hydroxyl Radical], in T-Lymphocytes (PMID 32120800)
- Polyphenols inhibits the reaction [[the compound affects reactive oxygen species metabolic process] which results in increased abundance of Hydroxyl Radical], in T-Lymphocytes (PMID 32120800)
- the compound affects regulation of mitochondrial membrane potential, in Skin, Fibroblasts, Cell Line, Mitochondrial Membranes (PMID 29027213)
- Metoclopramide inhibits the reaction [the compound affects regulation of mitochondrial membrane potential], in Skin, Fibroblasts, Cell Line, Mitochondrial Membranes (PMID 29027213)
- lavender oil inhibits the reaction [the compound results in decreased spermatid development], in Testis, Spermatids (PMID 30409133)
- the compound results in decreased spermatid development, in Testis, Spermatids (PMID 30409133)
- lavender oil inhibits the reaction [the compound results in decreased spermatogenesis], in Epididymis, Spermatozoa (PMID 30409133)
- the compound results in decreased spermatogenesis, in Epididymis, Spermatozoa (PMID 30409133)
- lavender oil inhibits the reaction [the compound results in increased sperm DNA decondensation], in Spermatozoa (PMID 30409133)
- the compound results in increased sperm DNA decondensation, in Spermatozoa (PMID 30409133)
- the compound results in decreased superoxide dismutase activity, in T-Lymphocytes (PMID 32120800)
- Plant Extracts inhibits the reaction [the compound results in decreased superoxide dismutase activity], in T-Lymphocytes (PMID 32120800)
- Polyphenols inhibits the reaction [the compound results in decreased superoxide dismutase activity], in T-Lymphocytes (PMID 32120800)

Compound: Malathion (MeSH D008294)
